Biological model proposed for the yeast response to stress caused by inorganic acids
Extreme Low Cytosolic pH Is a Signal for Cell Survival in Acid Stressed Yeast. Rodrigo Mendonça Lucena, et al. Genes (Basel). 2020 Jun;11(6):656. PMC7349538, F9

Biological model proposed for the yeast response to stress caused by inorganic acids. Low external pH (pHex) inhibits the action of the β-1,3-glucanosyltransferase Gas1p, resulting in damage to the cell wall β-glucan layer. The damage signal is transduced to PKC pathway through the nanomechanical sensor Wsc1p to activate the cell wall integrity (CWI) genes, including GAS1. In parallel, this pathway induces Ca2+ uptake by Slt2p-mediated activation of the Mid1p/Cch1p channel, and the imported Ca2+ triggers the activation of calcineurin pathway whose function in acid response still unknown. However, Ca2+ uptake is counteracted by the inhibitory action low pHex on Ca2+ channels. In consequence, limitation of Ca2+ influx jeopardises the activation of the P-type ATPase ion pump Pmr1p responsible for transport of Ca2+ and Mn2+ to the Golgi apparatus, ions that are necessary for protein processing and trafficking through the secretory pathway, such as those involved in cell wall maintenance and repair. Low pHex also inhibits the H+ efflux pump Pma1p, resulting in the decrease of the cytosolic pH (pHc) by the lack of extrusion of H+ produced by glucose metabolism. Hence, low pHc reduces the PKA pathway [,], causing reduction or impairment in cell growth and release of general stress response (GSR) or environmental stress response (ESR) that work for repairing the cellular damages and maintain cell survival. Symbols refer to flux of molecules (yellow arrows) through transmembrane transporters in the cell membrane (CM), activations (green arrows) or inhibitions (red T-shaped lines) within regulatory pathways, and the genetic flux (blue arrows) from gene transcription, mRNA transport across the nuclear envelope (NE) to the cytosol and protein for translation protein and trafficking inside the Golgi apparatus to outer face of CM.

Candidate Homo sapiens genes, from OCR of the figure and alias matching: GAS1, GSR, MID1
